Text mining of the figure suggests these Homo sapiens genes: HK2, PINK1, FUNDC1, ULK1, BNIP3, ATG5, TFEB, HIF1A, BCL2, EVA1A, FRA6E, SIRT2

Caption: The regulatory mechanisms of mitophagy in BC. The molecules highlighted in dark red in the figure represent potential therapeutic targets that are of significant interest in the current study. The dysregulation of the pathway network on the left will lead to the cellular outcomes depicted in the lower right corner. AIF: Apoptosis-inducing factor; BC: Breast cancer; BCL2: B-cell lymphoma 2; BNIP3: BCL2/Adenovirus E1B 19 kDa interacting protein 3; DRP1: Dynamin-related protein 1; EMT: Epithelial-mesenchymal transition; EVA1A: Eva-1 homolog A; FOXO3a: Forkhead box O3; FUNDC1: FUN14 domain containing 1; HK2: Hexokinase 2; Hsp70: The 70-kDa heat shock proteins; LC3: Microtubule-associated protein 1 light chain 3; MAPK: Mitogen-activated protein kinase; OXPHOS: Oxidative Phosphorylation; P62: Sequestosome-1; PI3K: phosphatidylinositol-3 kinase; PINK1: PTEN-induced putative kinase 1; ROS: Reactive oxygen species; Sirt2: Sirtuin 2; TFEB: Transcription factor EB; ULK1: UNC-51-like kinases 1; VEGF: Vascular endothelial growth factor
Paper: Mitophagy in breast cancer: Regulatory mechanisms and therapeutic potential. Yujing Chang, et al. Chin Med J (Engl). 2025 Dec 25;139(4). PMC12908849, F3
Pathway figure: Regulatory mechanisms of mitophagy in BC
